MNXR147854: reaction in the MetaNetX namespace

Reaction: serine = cysteine
Not balanced or not checked.

The same reaction in each source database:
- KEGG R02818: Serine <=> Cysteine
- ModelSEED rxn39366: DL-Serine = Cysteine
